MNXR167879: reaction in the MetaNetX namespace

Reaction: (5Z,8Z,11Z,14Z)-eicosatetraenoate (MNXM1107770) + sn-glycerol 3-phosphocholine (MNXM1369256) + H(+) (MNXM1) = 2-(5Z,8Z,11Z,14Z)-eicosatetraenoyl-sn-glycero-3-phosphocholine (MNXM1369680) + H2O (WATER)
Mass and charge balanced.

The same reaction in each source database:
- Rhea 40827: 2-(5Z,8Z,11Z,14Z)-eicosatetraenoyl-sn-glycero-3-phosphocholine + H2O = sn-glycerol 3-phosphocholine + (5Z,8Z,11Z,14Z)-eicosatetraenoate + H(+)
